Candidate Homo sapiens genes, from OCR of the figure and alias matching: CAV3, KCNE1, TOP2A, CASP3, MAP2K3, MKNK1, PRKCA, MAPK3, GNAI1, GSN, SRC

Caption: (A) It seems that halofantrine and vinblastine could affect on five different signaling pathways in TNBC. Group 5: Halofantrine- or vinblatine-related proteins which are also related with proteins of A6B1 and A6B4 Integrin signaling pathway. Group 6: Proteins which are related with vinblasitne as well as proteins of EGFR family signaling pathways (such as ERBB1 signaling pathway, ERBB2/ERBB3 signaling events, ERBB4 signaling events, ERBB receptor signaling network). (B) We hypnotized that halofantrine and vinblastine are synergistic because they complementary regulate integrin and EGFR signaling pathways. Group 0: A part of EGFR family signaling pathways. Group 1: A part of A6B1 and A6B4 Integrin signaling pathway.
Paper: CDA: Combinatorial Drug Discovery Using Transcriptional Response Modules. Ji-Hyun Lee, et al. PLoS One. 2012;7(8):e42573. PMC3414439, F4
Pathway figure: Combinatorial Drug Discovery Using Transcriptional Response Modules.
